Proposed genetic networks of osseointegration
Genetic Networks in Osseointegration. I. Nishimura. J Dent Res. 2013 Dec;92(12 Suppl):109S-118S. PMC3827622, F5

Proposed genetic networks of osseointegration. The osteotomy procedure used to prepare an implant placement site creates an ablation wound in the bone marrow. Intramembranous ossification occurs during the healing of bone marrow ablation without cartilage tissue formation. Mesenchymal stem cells (MSCs) in bone marrow possess multipotent differentiation capability and undergo osteoblastic differentiation with a sufficient oxygen supply. Under hypoxic conditions, however, MSCs can develop chondrogenic differentiation. The puzzling expression of a mixture of osteoblastic and chondroblastic genes in the peri-implant tissue may be induced by the microenvironment derived from titanium (Ti) implant fixture. The proposed mechanisms may involve a thin layer of hypoxic zone due to continuous oxidization of Ti implant fixture, affecting the differentiation course of MSCs. It is also possible that MSCs may recognize implant fixture as a foreign material and activate xenobiotic responses. Either a hypoxic or xenobiotic microenvironment may commonly stimulate PAS domain-containing molecular sensors. ARNTL (aryl hydrocarbon receptor nuclear translocator-like) is such a PAS sensor for hypoxic or xenobiotic cell response. ARNTL has been found to dimerize with hypoxia-inducible factors and thus potentially activates the hypoxia-inducible factor/ARNTL pathway for chondrogenic differentiation, at least in a transient phase. Separately, ARNTL is also an essential circadian rhythm molecule. ARNTL dimerizes with NPAS2 or CLOCK and regulates the transcription of Per and Cry molecular clock proteins. Therefore, the implant fixture-mediated microenvironment may have a significant effect on the peripheral circadian rhythm. Furthermore, NPAS2, one of the most affected genes by the implant placement and vitamin D deficiency, was found to directly upregulate Col2 and Col10 in mouse MSCs (). It may be suggested that an alternative pathway may regulate the expression of a selected set of cartilage ECM molecules without full chondrogenic differentiation. Small but critical synthesis of proteoglycans has been postulated to facilitate the adhesion of bone tissue to implant surface. In addition, although highly speculative, the peri-implant bone may contain a mixture of bone and cartilage ECM. Type X collagen may increase the tensile strength of interface tissues such as peri-implant bone. In addition, a study on Col9 knockout bone showed significantly increased susceptibility to osteoclastic bone resorption (). The long-term resistance of peri-implant bone against catabolic remodeling might be contributed, in part, by its unique ECM composition.

Automatic matches of the figure's words to Homo sapiens gene names (unchecked): BMP2, RUNX2, CTNNB1, SOX9, EPO, PER2, NPAS2
